Algestone
KEGG compound C06391
Also called: 16alpha,17-Dihydroxypregn-4-ene-3,20-dione

## Properties
* Formula: C21H30O4
* Exact mass: 346.2144
* Mol weight: 346.46

## Classification
* Lipids > ST  Sterol lipids > ST02 Steroids > ST0203 C21 steroids (gluco/mineralocorticoids, progestogins) and derivatives

## Cross-references
* CAS: 595-77-7
* PubChem: 8627
* ChEBI: 763
* LIPIDMAPS: LMST02030171
* NIKKAJI: J13.587I
